Acrolein (part 14 of 29)
Homo sapiens, Comparative Toxicogenomics Database, MeSH D000171

- [Acrolein co-treated with methacrylaldehyde co-treated with alpha-pinene co-treated with Ozone] affects the expression of and affects the oxidation of LRBA mRNA (PMID 32699268)
- [Air Pollutants results in increased abundance of [Acrolein co-treated with methacrylaldehyde co-treated with alpha-pinene co-treated with Ozone]] which affects the expression of and affects the oxidation of LRBA mRNA (PMID 32699268)
- [Acrolein co-treated with methacrylaldehyde co-treated with Ozone] results in increased expression of LRP12 mRNA (PMID 32845096)
- [Acrolein co-treated with methacrylaldehyde co-treated with alpha-pinene co-treated with Ozone] results in increased expression of LRPPRC mRNA (PMID 32699268)
- [Air Pollutants results in increased abundance of [Acrolein co-treated with methacrylaldehyde co-treated with alpha-pinene co-treated with Ozone]] which results in increased expression of LRPPRC mRNA (PMID 32699268)
- [Acrolein co-treated with methacrylaldehyde co-treated with alpha-pinene co-treated with Ozone] results in increased oxidation of LRRC41 mRNA (PMID 32699268)
- [Air Pollutants results in increased abundance of [Acrolein co-treated with methacrylaldehyde co-treated with alpha-pinene co-treated with Ozone]] which results in increased oxidation of LRRC41 mRNA (PMID 32699268)
- [Acrolein co-treated with methacrylaldehyde co-treated with alpha-pinene co-treated with Ozone] results in decreased expression of LRRC58 mRNA (PMID 32699268)
- [Air Pollutants results in increased abundance of [Acrolein co-treated with methacrylaldehyde co-treated with alpha-pinene co-treated with Ozone]] which results in decreased expression of LRRC58 mRNA (PMID 32699268)
- [Acrolein co-treated with methacrylaldehyde co-treated with alpha-pinene co-treated with Ozone] results in decreased expression of LRRC8B mRNA (PMID 32699268)
- [Acrolein co-treated with methacrylaldehyde co-treated with Ozone] results in decreased expression of LRRC8B mRNA (PMID 32845096)
- [Air Pollutants results in increased abundance of [Acrolein co-treated with methacrylaldehyde co-treated with alpha-pinene co-treated with Ozone]] which results in decreased expression of LRRC8B mRNA (PMID 32699268)
- [Acrolein co-treated with methacrylaldehyde co-treated with alpha-pinene co-treated with Ozone] results in decreased expression of LRRFIP1 mRNA (PMID 32699268)
- [Air Pollutants results in increased abundance of [Acrolein co-treated with methacrylaldehyde co-treated with alpha-pinene co-treated with Ozone]] which results in decreased expression of LRRFIP1 mRNA (PMID 32699268)
- [Acrolein co-treated with methacrylaldehyde co-treated with alpha-pinene co-treated with Ozone] results in increased expression of LRTOMT mRNA (PMID 32699268)
- [Air Pollutants results in increased abundance of [Acrolein co-treated with methacrylaldehyde co-treated with alpha-pinene co-treated with Ozone]] which results in increased expression of LRTOMT mRNA (PMID 32699268)
- [Acrolein co-treated with methacrylaldehyde co-treated with alpha-pinene co-treated with Ozone] results in increased oxidation of LSG1 mRNA (PMID 32699268)
- [Air Pollutants results in increased abundance of [Acrolein co-treated with methacrylaldehyde co-treated with alpha-pinene co-treated with Ozone]] which results in increased oxidation of LSG1 mRNA (PMID 32699268)
- [Acrolein co-treated with methacrylaldehyde co-treated with alpha-pinene co-treated with Ozone] results in increased oxidation of LSM1 mRNA (PMID 32699268)
- [Air Pollutants results in increased abundance of [Acrolein co-treated with methacrylaldehyde co-treated with alpha-pinene co-treated with Ozone]] which results in increased oxidation of LSM1 mRNA (PMID 32699268)
- [Acrolein co-treated with methacrylaldehyde co-treated with alpha-pinene co-treated with Ozone] results in increased oxidation of LSM12 mRNA (PMID 32699268)
- [Air Pollutants results in increased abundance of [Acrolein co-treated with methacrylaldehyde co-treated with alpha-pinene co-treated with Ozone]] which results in increased oxidation of LSM12 mRNA (PMID 32699268)
- [Acrolein co-treated with methacrylaldehyde co-treated with alpha-pinene co-treated with Ozone] results in increased oxidation of LTA4H mRNA (PMID 32699268)
- [Air Pollutants results in increased abundance of [Acrolein co-treated with methacrylaldehyde co-treated with alpha-pinene co-treated with Ozone]] which results in increased oxidation of LTA4H mRNA (PMID 32699268)
- [Acrolein co-treated with methacrylaldehyde co-treated with alpha-pinene co-treated with Ozone] results in increased oxidation of LUC7L mRNA (PMID 32699268)
- [Air Pollutants results in increased abundance of [Acrolein co-treated with methacrylaldehyde co-treated with alpha-pinene co-treated with Ozone]] which results in increased oxidation of LUC7L mRNA (PMID 32699268)
- [Acrolein co-treated with methacrylaldehyde co-treated with Ozone] results in increased oxidation of LUC7L2 mRNA (PMID 32845096)
- [Acrolein co-treated with methacrylaldehyde co-treated with alpha-pinene co-treated with Ozone] results in decreased expression of LUC7L3 mRNA (PMID 32699268)
- [Air Pollutants results in increased abundance of [Acrolein co-treated with methacrylaldehyde co-treated with alpha-pinene co-treated with Ozone]] which results in decreased expression of LUC7L3 mRNA (PMID 32699268)
- [Acrolein co-treated with methacrylaldehyde co-treated with Ozone] results in increased oxidation of LYAR mRNA (PMID 32845096)
- [Acrolein co-treated with methacrylaldehyde co-treated with alpha-pinene co-treated with Ozone] results in decreased expression of LYPLA1 mRNA (PMID 32699268)
- [Air Pollutants results in increased abundance of [Acrolein co-treated with methacrylaldehyde co-treated with alpha-pinene co-treated with Ozone]] which results in decreased expression of LYPLA1 mRNA (PMID 32699268)
- [Acrolein co-treated with methacrylaldehyde co-treated with alpha-pinene co-treated with Ozone] results in decreased expression of and results in increased oxidation of MACF1 mRNA (PMID 32699268)
- [Acrolein co-treated with methacrylaldehyde co-treated with Ozone] results in decreased expression of and results in increased oxidation of MACF1 mRNA (PMID 32845096)
- [Air Pollutants results in increased abundance of [Acrolein co-treated with methacrylaldehyde co-treated with alpha-pinene co-treated with Ozone]] which results in decreased expression of and results in increased oxidation of MACF1 mRNA (PMID 32699268)
- [Acrolein co-treated with methacrylaldehyde co-treated with alpha-pinene co-treated with Ozone] results in increased oxidation of MAD1L1 mRNA (PMID 32699268)
- [Air Pollutants results in increased abundance of [Acrolein co-treated with methacrylaldehyde co-treated with alpha-pinene co-treated with Ozone]] which results in increased oxidation of MAD1L1 mRNA (PMID 32699268)
- [Acrolein co-treated with methacrylaldehyde co-treated with alpha-pinene co-treated with Ozone] results in increased oxidation of MADD mRNA (PMID 32699268)
- [Acrolein co-treated with methacrylaldehyde co-treated with Ozone] results in increased oxidation of MADD mRNA (PMID 32845096)
- [Air Pollutants results in increased abundance of [Acrolein co-treated with methacrylaldehyde co-treated with alpha-pinene co-treated with Ozone]] which results in increased oxidation of MADD mRNA (PMID 32699268)
- [Acrolein co-treated with methacrylaldehyde co-treated with alpha-pinene co-treated with Ozone] results in increased oxidation of MAF1 mRNA (PMID 32699268)
- [Air Pollutants results in increased abundance of [Acrolein co-treated with methacrylaldehyde co-treated with alpha-pinene co-treated with Ozone]] which results in increased oxidation of MAF1 mRNA (PMID 32699268)
- [Acrolein co-treated with methacrylaldehyde co-treated with alpha-pinene co-treated with Ozone] results in decreased expression of MAFG mRNA (PMID 32699268)
- [Air Pollutants results in increased abundance of [Acrolein co-treated with methacrylaldehyde co-treated with alpha-pinene co-treated with Ozone]] which results in decreased expression of MAFG mRNA (PMID 32699268)
- [Acrolein co-treated with methacrylaldehyde co-treated with alpha-pinene co-treated with Ozone] results in increased oxidation of MAFK mRNA (PMID 32699268)
- [Air Pollutants results in increased abundance of [Acrolein co-treated with methacrylaldehyde co-treated with alpha-pinene co-treated with Ozone]] which results in increased oxidation of MAFK mRNA (PMID 32699268)
- [Acrolein co-treated with methacrylaldehyde co-treated with alpha-pinene co-treated with Ozone] results in increased oxidation of MAIP1 mRNA (PMID 32699268)
- [Air Pollutants results in increased abundance of [Acrolein co-treated with methacrylaldehyde co-treated with alpha-pinene co-treated with Ozone]] which results in increased oxidation of MAIP1 mRNA (PMID 32699268)
- [Acrolein co-treated with methacrylaldehyde co-treated with alpha-pinene co-treated with Ozone] results in increased oxidation of MALT1 mRNA (PMID 32699268)
- [Air Pollutants results in increased abundance of [Acrolein co-treated with methacrylaldehyde co-treated with alpha-pinene co-treated with Ozone]] which results in increased oxidation of MALT1 mRNA (PMID 32699268)
- [Acrolein co-treated with methacrylaldehyde co-treated with alpha-pinene co-treated with Ozone] results in increased oxidation of MAN1A2 mRNA (PMID 32699268)
- [Acrolein co-treated with methacrylaldehyde co-treated with Ozone] results in increased expression of MAN1A2 mRNA (PMID 32845096)
- [Air Pollutants results in increased abundance of [Acrolein co-treated with methacrylaldehyde co-treated with alpha-pinene co-treated with Ozone]] which results in increased oxidation of MAN1A2 mRNA (PMID 32699268)
- [Acrolein co-treated with methacrylaldehyde co-treated with Ozone] results in increased oxidation of MAN1B1 mRNA (PMID 32845096)
- [Acrolein co-treated with methacrylaldehyde co-treated with alpha-pinene co-treated with Ozone] results in increased oxidation of MAN2C1 mRNA (PMID 32699268)
- [Air Pollutants results in increased abundance of [Acrolein co-treated with methacrylaldehyde co-treated with alpha-pinene co-treated with Ozone]] which results in increased oxidation of MAN2C1 mRNA (PMID 32699268)
- Acetylcysteine inhibits the reaction [Acrolein results in increased lipidation of MAP1LC3B protein] (PMID 34238121)
- [Acrolein co-treated with methacrylaldehyde co-treated with alpha-pinene co-treated with Ozone] results in increased oxidation of MAP2K1 mRNA (PMID 32699268)
- [Air Pollutants results in increased abundance of [Acrolein co-treated with methacrylaldehyde co-treated with alpha-pinene co-treated with Ozone]] which results in increased oxidation of MAP2K1 mRNA (PMID 32699268)
- [Acrolein co-treated with methacrylaldehyde co-treated with Ozone] results in increased oxidation of MAP2K2 mRNA (PMID 32845096)
- [Acrolein co-treated with methacrylaldehyde co-treated with alpha-pinene co-treated with Ozone] results in decreased expression of and results in increased oxidation of MAP3K11 mRNA (PMID 32699268)
- [Air Pollutants results in increased abundance of [Acrolein co-treated with methacrylaldehyde co-treated with alpha-pinene co-treated with Ozone]] which results in decreased expression of and results in increased oxidation of MAP3K11 mRNA (PMID 32699268)
- [Acrolein co-treated with methacrylaldehyde co-treated with alpha-pinene co-treated with Ozone] results in increased expression of MAP3K20 mRNA (PMID 32699268)
- [Air Pollutants results in increased abundance of [Acrolein co-treated with methacrylaldehyde co-treated with alpha-pinene co-treated with Ozone]] which results in increased expression of MAP3K20 mRNA (PMID 32699268)
- [Acrolein co-treated with methacrylaldehyde co-treated with alpha-pinene co-treated with Ozone] results in decreased expression of MAP3K7CL mRNA (PMID 32699268)
- [Acrolein co-treated with methacrylaldehyde co-treated with Ozone] results in decreased expression of MAP3K7CL mRNA (PMID 32845096)
- [Air Pollutants results in increased abundance of [Acrolein co-treated with methacrylaldehyde co-treated with alpha-pinene co-treated with Ozone]] which results in decreased expression of MAP3K7CL mRNA (PMID 32699268)
- [Acrolein co-treated with methacrylaldehyde co-treated with alpha-pinene co-treated with Ozone] results in increased expression of MAP4K4 mRNA (PMID 32699268)
- [Air Pollutants results in increased abundance of [Acrolein co-treated with methacrylaldehyde co-treated with alpha-pinene co-treated with Ozone]] which results in increased expression of MAP4K4 mRNA (PMID 32699268)
- [Acrolein co-treated with methacrylaldehyde co-treated with alpha-pinene co-treated with Ozone] results in increased oxidation of MAP7 mRNA (PMID 32699268)
- [Air Pollutants results in increased abundance of [Acrolein co-treated with methacrylaldehyde co-treated with alpha-pinene co-treated with Ozone]] which results in increased oxidation of MAP7 mRNA (PMID 32699268)
- 2-(2-amino-3-methoxyphenyl)-4H-1-benzopyran-4-one inhibits the reaction [Acrolein results in increased phosphorylation of MAPK1 protein] (PMID 15531749)
- RTKI cpd inhibits the reaction [Acrolein results in increased phosphorylation of MAPK1 protein] (PMID 11329622)
- [Acrolein co-treated with methacrylaldehyde co-treated with alpha-pinene co-treated with Ozone] results in decreased expression of MAPK11 mRNA (PMID 32699268)
- [Air Pollutants results in increased abundance of [Acrolein co-treated with methacrylaldehyde co-treated with alpha-pinene co-treated with Ozone]] which results in decreased expression of MAPK11 mRNA (PMID 32699268)
- RTKI cpd inhibits the reaction [Acrolein results in increased phosphorylation of MAPK14 protein] (PMID 11329622)
- 2-(2-amino-3-methoxyphenyl)-4H-1-benzopyran-4-one inhibits the reaction [Acrolein results in increased phosphorylation of MAPK3 protein] (PMID 15531749)
- RTKI cpd inhibits the reaction [Acrolein results in increased phosphorylation of MAPK3 protein] (PMID 11329622)
- Phenylbutyrates inhibits the reaction [Acrolein results in increased phosphorylation of MAPK8 protein] (PMID 18951912)
- RTKI cpd inhibits the reaction [Acrolein results in increased phosphorylation of MAPK8 protein] (PMID 11329622)
- [Acrolein co-treated with methacrylaldehyde co-treated with alpha-pinene co-treated with Ozone] results in decreased expression of MAPKAPK3 mRNA (PMID 32699268)
- [Air Pollutants results in increased abundance of [Acrolein co-treated with methacrylaldehyde co-treated with alpha-pinene co-treated with Ozone]] which results in decreased expression of MAPKAPK3 mRNA (PMID 32699268)
- Lithium inhibits the reaction [Acrolein results in increased phosphorylation of MAPT protein] (PMID 12605413)
- SB 203580 inhibits the reaction [Acrolein results in increased phosphorylation of MAPT protein] (PMID 12605413)
- [Acrolein co-treated with methacrylaldehyde co-treated with alpha-pinene co-treated with Ozone] results in increased oxidation of MARK3 mRNA (PMID 32699268)
- [Air Pollutants results in increased abundance of [Acrolein co-treated with methacrylaldehyde co-treated with alpha-pinene co-treated with Ozone]] which results in increased oxidation of MARK3 mRNA (PMID 32699268)
- [Acrolein co-treated with methacrylaldehyde co-treated with alpha-pinene co-treated with Ozone] results in increased oxidation of MAT2B mRNA (PMID 32699268)
- [Air Pollutants results in increased abundance of [Acrolein co-treated with methacrylaldehyde co-treated with alpha-pinene co-treated with Ozone]] which results in increased oxidation of MAT2B mRNA (PMID 32699268)
- [Acrolein co-treated with methacrylaldehyde co-treated with alpha-pinene co-treated with Ozone] results in increased oxidation of MATR3 mRNA (PMID 32699268)
- [Air Pollutants results in increased abundance of [Acrolein co-treated with methacrylaldehyde co-treated with alpha-pinene co-treated with Ozone]] which results in increased oxidation of MATR3 mRNA (PMID 32699268)
- [Acrolein co-treated with methacrylaldehyde co-treated with alpha-pinene co-treated with Ozone] results in increased expression of and results in increased oxidation of MBD1 mRNA (PMID 32699268)
- [Air Pollutants results in increased abundance of [Acrolein co-treated with methacrylaldehyde co-treated with alpha-pinene co-treated with Ozone]] which results in increased expression of and results in increased oxidation of MBD1 mRNA (PMID 32699268)
- [Acrolein co-treated with methacrylaldehyde co-treated with alpha-pinene co-treated with Ozone] results in increased expression of MBD2 mRNA (PMID 32699268)
- [Acrolein co-treated with methacrylaldehyde co-treated with Ozone] results in increased expression of MBD2 mRNA (PMID 32845096)
- [Air Pollutants results in increased abundance of [Acrolein co-treated with methacrylaldehyde co-treated with alpha-pinene co-treated with Ozone]] which results in increased expression of MBD2 mRNA (PMID 32699268)
- [Acrolein co-treated with methacrylaldehyde co-treated with alpha-pinene co-treated with Ozone] results in decreased expression of and results in increased oxidation of MBNL1 mRNA (PMID 32699268)
- [Acrolein co-treated with methacrylaldehyde co-treated with Ozone] results in decreased expression of MBNL1 mRNA (PMID 32845096)
- [Air Pollutants results in increased abundance of [Acrolein co-treated with methacrylaldehyde co-treated with alpha-pinene co-treated with Ozone]] which results in decreased expression of and results in increased oxidation of MBNL1 mRNA (PMID 32699268)
- [Acrolein co-treated with methacrylaldehyde co-treated with alpha-pinene co-treated with Ozone] results in increased oxidation of MBP mRNA (PMID 32699268)
- [Air Pollutants results in increased abundance of [Acrolein co-treated with methacrylaldehyde co-treated with alpha-pinene co-treated with Ozone]] which results in increased oxidation of MBP mRNA (PMID 32699268)
- [Acrolein co-treated with methacrylaldehyde co-treated with alpha-pinene co-treated with Ozone] results in decreased expression of and results in increased oxidation of MCFD2 mRNA (PMID 32699268)
- [Air Pollutants results in increased abundance of [Acrolein co-treated with methacrylaldehyde co-treated with alpha-pinene co-treated with Ozone]] which results in decreased expression of and results in increased oxidation of MCFD2 mRNA (PMID 32699268)
- [Acrolein co-treated with methacrylaldehyde co-treated with alpha-pinene co-treated with Ozone] results in increased oxidation of MCM2 mRNA (PMID 32699268)
- [Air Pollutants results in increased abundance of [Acrolein co-treated with methacrylaldehyde co-treated with alpha-pinene co-treated with Ozone]] which results in increased oxidation of MCM2 mRNA (PMID 32699268)
- [Acrolein co-treated with methacrylaldehyde co-treated with alpha-pinene co-treated with Ozone] results in increased oxidation of MCM5 mRNA (PMID 32699268)
- [Air Pollutants results in increased abundance of [Acrolein co-treated with methacrylaldehyde co-treated with alpha-pinene co-treated with Ozone]] which results in increased oxidation of MCM5 mRNA (PMID 32699268)
- [Acrolein co-treated with methacrylaldehyde co-treated with alpha-pinene co-treated with Ozone] results in increased oxidation of MCM6 mRNA (PMID 32699268)
- [Air Pollutants results in increased abundance of [Acrolein co-treated with methacrylaldehyde co-treated with alpha-pinene co-treated with Ozone]] which results in increased oxidation of MCM6 mRNA (PMID 32699268)
- [Acrolein co-treated with methacrylaldehyde co-treated with alpha-pinene co-treated with Ozone] results in increased oxidation of MCU mRNA (PMID 32699268)
- [Air Pollutants results in increased abundance of [Acrolein co-treated with methacrylaldehyde co-treated with alpha-pinene co-treated with Ozone]] which results in increased oxidation of MCU mRNA (PMID 32699268)
- [Acrolein co-treated with methacrylaldehyde co-treated with alpha-pinene co-treated with Ozone] affects the expression of MDM4 mRNA (PMID 32699268)
- [Acrolein co-treated with methacrylaldehyde co-treated with Ozone] results in increased expression of MDM4 mRNA (PMID 32845096)
- [Air Pollutants results in increased abundance of [Acrolein co-treated with methacrylaldehyde co-treated with alpha-pinene co-treated with Ozone]] which affects the expression of MDM4 mRNA (PMID 32699268)
- [Acrolein co-treated with methacrylaldehyde co-treated with alpha-pinene co-treated with Ozone] results in decreased expression of and results in increased oxidation of MDN1 mRNA (PMID 32699268)
- [Air Pollutants results in increased abundance of [Acrolein co-treated with methacrylaldehyde co-treated with alpha-pinene co-treated with Ozone]] which results in decreased expression of and results in increased oxidation of MDN1 mRNA (PMID 32699268)
- [Acrolein co-treated with methacrylaldehyde co-treated with alpha-pinene co-treated with Ozone] results in increased expression of ME2 mRNA (PMID 32699268)
- [Air Pollutants results in increased abundance of [Acrolein co-treated with methacrylaldehyde co-treated with alpha-pinene co-treated with Ozone]] which results in increased expression of ME2 mRNA (PMID 32699268)
- [Acrolein co-treated with methacrylaldehyde co-treated with alpha-pinene co-treated with Ozone] results in increased oxidation of MEA1 mRNA (PMID 32699268)
- [Air Pollutants results in increased abundance of [Acrolein co-treated with methacrylaldehyde co-treated with alpha-pinene co-treated with Ozone]] which results in increased oxidation of MEA1 mRNA (PMID 32699268)
- [Acrolein co-treated with methacrylaldehyde co-treated with alpha-pinene co-treated with Ozone] results in decreased expression of and results in increased oxidation of MECP2 mRNA (PMID 32699268)
- [Air Pollutants results in increased abundance of [Acrolein co-treated with methacrylaldehyde co-treated with alpha-pinene co-treated with Ozone]] which results in decreased expression of and results in increased oxidation of MECP2 mRNA (PMID 32699268)
- [Acrolein co-treated with methacrylaldehyde co-treated with alpha-pinene co-treated with Ozone] results in increased expression of MECR mRNA (PMID 32699268)
- [Air Pollutants results in increased abundance of [Acrolein co-treated with methacrylaldehyde co-treated with alpha-pinene co-treated with Ozone]] which results in increased expression of MECR mRNA (PMID 32699268)
- [Acrolein co-treated with methacrylaldehyde co-treated with alpha-pinene co-treated with Ozone] results in increased oxidation of MED22 mRNA (PMID 32699268)
- [Air Pollutants results in increased abundance of [Acrolein co-treated with methacrylaldehyde co-treated with alpha-pinene co-treated with Ozone]] which results in increased oxidation of MED22 mRNA (PMID 32699268)
- [Acrolein co-treated with methacrylaldehyde co-treated with alpha-pinene co-treated with Ozone] results in increased expression of MED23 mRNA (PMID 32699268)
- [Air Pollutants results in increased abundance of [Acrolein co-treated with methacrylaldehyde co-treated with alpha-pinene co-treated with Ozone]] which results in increased expression of MED23 mRNA (PMID 32699268)
- [Acrolein co-treated with methacrylaldehyde co-treated with alpha-pinene co-treated with Ozone] results in increased oxidation of MED29 mRNA (PMID 32699268)
- [Air Pollutants results in increased abundance of [Acrolein co-treated with methacrylaldehyde co-treated with alpha-pinene co-treated with Ozone]] which results in increased oxidation of MED29 mRNA (PMID 32699268)
- [Acrolein co-treated with methacrylaldehyde co-treated with alpha-pinene co-treated with Ozone] results in decreased expression of MEF2A mRNA (PMID 32699268)
- [Acrolein co-treated with methacrylaldehyde co-treated with Ozone] results in decreased expression of MEF2A mRNA (PMID 32845096)
- [Air Pollutants results in increased abundance of [Acrolein co-treated with methacrylaldehyde co-treated with alpha-pinene co-treated with Ozone]] which results in decreased expression of MEF2A mRNA (PMID 32699268)
- [Acrolein co-treated with methacrylaldehyde co-treated with alpha-pinene co-treated with Ozone] results in increased oxidation of MEGF8 mRNA (PMID 32699268)
- [Air Pollutants results in increased abundance of [Acrolein co-treated with methacrylaldehyde co-treated with alpha-pinene co-treated with Ozone]] which results in increased oxidation of MEGF8 mRNA (PMID 32699268)
- [Acrolein co-treated with methacrylaldehyde co-treated with alpha-pinene co-treated with Ozone] results in increased oxidation of MEST mRNA (PMID 32699268)
- [Air Pollutants results in increased abundance of [Acrolein co-treated with methacrylaldehyde co-treated with alpha-pinene co-treated with Ozone]] which results in increased oxidation of MEST mRNA (PMID 32699268)
- [Acrolein co-treated with methacrylaldehyde co-treated with alpha-pinene co-treated with Ozone] results in increased oxidation of METTL17 mRNA (PMID 32699268)
- [Air Pollutants results in increased abundance of [Acrolein co-treated with methacrylaldehyde co-treated with alpha-pinene co-treated with Ozone]] which results in increased oxidation of METTL17 mRNA (PMID 32699268)
- [Acrolein co-treated with methacrylaldehyde co-treated with alpha-pinene co-treated with Ozone] results in decreased expression of METTL18 mRNA (PMID 32699268)
- [Air Pollutants results in increased abundance of [Acrolein co-treated with methacrylaldehyde co-treated with alpha-pinene co-treated with Ozone]] which results in decreased expression of METTL18 mRNA (PMID 32699268)
- [Acrolein co-treated with methacrylaldehyde co-treated with alpha-pinene co-treated with Ozone] results in increased expression of METTL8 mRNA (PMID 32699268)
- [Air Pollutants results in increased abundance of [Acrolein co-treated with methacrylaldehyde co-treated with alpha-pinene co-treated with Ozone]] which results in increased expression of METTL8 mRNA (PMID 32699268)
- [Acrolein co-treated with methacrylaldehyde co-treated with alpha-pinene co-treated with Ozone] results in increased oxidation of MFN1 mRNA (PMID 32699268)
- [Air Pollutants results in increased abundance of [Acrolein co-treated with methacrylaldehyde co-treated with alpha-pinene co-treated with Ozone]] which results in increased oxidation of MFN1 mRNA (PMID 32699268)
- [Acrolein co-treated with methacrylaldehyde co-treated with alpha-pinene co-treated with Ozone] results in increased expression of MFSD8 mRNA (PMID 32699268)
- [Air Pollutants results in increased abundance of [Acrolein co-treated with methacrylaldehyde co-treated with alpha-pinene co-treated with Ozone]] which results in increased expression of MFSD8 mRNA (PMID 32699268)
- [Acrolein co-treated with methacrylaldehyde co-treated with alpha-pinene co-treated with Ozone] results in increased oxidation of MGAT1 mRNA (PMID 32699268)
- [Acrolein co-treated with methacrylaldehyde co-treated with Ozone] results in increased oxidation of MGAT1 mRNA (PMID 32845096)
- [Air Pollutants results in increased abundance of [Acrolein co-treated with methacrylaldehyde co-treated with alpha-pinene co-treated with Ozone]] which results in increased oxidation of MGAT1 mRNA (PMID 32699268)
- MGMT protein results in decreased susceptibility to Acrolein (PMID 17485251)
- [Acrolein co-treated with methacrylaldehyde co-treated with alpha-pinene co-treated with Ozone] results in decreased expression of MIA3 mRNA (PMID 32699268)
- [Air Pollutants results in increased abundance of [Acrolein co-treated with methacrylaldehyde co-treated with alpha-pinene co-treated with Ozone]] which results in decreased expression of MIA3 mRNA (PMID 32699268)
- [Acrolein co-treated with methacrylaldehyde co-treated with alpha-pinene co-treated with Ozone] results in increased expression of and results in increased oxidation of MIB2 mRNA (PMID 32699268)
- [Acrolein co-treated with methacrylaldehyde co-treated with Ozone] results in increased expression of MIB2 mRNA (PMID 32845096)
- [Air Pollutants results in increased abundance of [Acrolein co-treated with methacrylaldehyde co-treated with alpha-pinene co-treated with Ozone]] which results in increased expression of and results in increased oxidation of MIB2 mRNA (PMID 32699268)
- [Acrolein co-treated with methacrylaldehyde co-treated with alpha-pinene co-treated with Ozone] results in increased oxidation of MICU1 mRNA (PMID 32699268)
- [Air Pollutants results in increased abundance of [Acrolein co-treated with methacrylaldehyde co-treated with alpha-pinene co-treated with Ozone]] which results in increased oxidation of MICU1 mRNA (PMID 32699268)
- [Acrolein co-treated with methacrylaldehyde co-treated with alpha-pinene co-treated with Ozone] results in increased oxidation of MIEF1 mRNA (PMID 32699268)
- [Air Pollutants results in increased abundance of [Acrolein co-treated with methacrylaldehyde co-treated with alpha-pinene co-treated with Ozone]] which results in increased oxidation of MIEF1 mRNA (PMID 32699268)
- [Acrolein co-treated with methacrylaldehyde co-treated with alpha-pinene co-treated with Ozone] affects the expression of MIER3 mRNA (PMID 32699268)
- [Air Pollutants results in increased abundance of [Acrolein co-treated with methacrylaldehyde co-treated with alpha-pinene co-treated with Ozone]] which affects the expression of MIER3 mRNA (PMID 32699268)
- [Acrolein co-treated with methacrylaldehyde co-treated with alpha-pinene co-treated with Ozone] results in increased expression of MIF4GD mRNA (PMID 32699268)
